Left side:
- a ganglioside GM1 [α-N-acetylneuraminosyl-(2→3)-[β-D-galactosyl-(1→3)-N-acetyl-β-D-galactosaminyl-(1→4)]-β-D-galactosyl-(1→4)-β-D-glucosyl-(1↔1')-ceramide(1−)]: CHEBI:82639; formula C41H66N3O31R2, charge -1; SMILES *C(=O)N[C@@H](CO[C@@H]1O[C@H](CO)[C@@H](O[C@@H]2O[C@H](CO)[C@H](O[C@@H]3O[C@H](CO)[C@H](O)[C@H](O[C@@H]4O[C@H](CO)[C@H](O)[C@H](O)[C@H]4O)[C@H]3NC(C)=O)[C@H](O[C@]3(C(=O)[O-])C[C@H](O)[C@@H](NC(C)=O)[C@H]([C@H](O)[C@H](O)CO)O3)[C@H]2O)[C@H](O)[C@H]1O)[C@@H](*)O
- CMP-N-acetyl-beta-neuraminate [CMP-N-acetyl-β-neuraminate(2−)]: CHEBI:57812; formula C20H29N4O16P, charge -2; SMILES CC(=O)N[C@H]1[C@H]([C@H](O)[C@H](O)CO)O[C@](OP(=O)([O-])OC[C@H]2O[C@@H](n3ccc(N)nc3=O)[C@H](O)[C@@H]2O)(C(=O)[O-])C[C@@H]1O
Right side:
- a ganglioside GD1a [α-N-acetylneuraminosyl-(2→3)-β-D-galactosyl-(1→3)-N-acetyl-β-D-galactosaminyl-(1→4)-[α-N-acetylneuraminosyl-(2→3)]-β-D-galactosyl-(1→4)-β-D-glucosyl-(1↔1')-ceramide(2−)]: CHEBI:82637; formula C52H82N4O39R2, charge -2; SMILES *C(=O)N[C@@H](CO[C@@H]1O[C@H](CO)[C@@H](O[C@@H]2O[C@H](CO)[C@H](O[C@@H]3O[C@H](CO)[C@H](O)[C@H](O[C@@H]4O[C@H](CO)[C@H](O)[C@H](O[C@]5(C(=O)[O-])C[C@H](O)[C@@H](NC(C)=O)[C@H]([C@H](O)[C@H](O)CO)O5)[C@H]4O)[C@H]3NC(C)=O)[C@H](O[C@]3(C(=O)[O-])C[C@H](O)[C@@H](NC(C)=O)[C@H]([C@H](O)[C@H](O)CO)O3)[C@H]2O)[C@H](O)[C@H]1O)[C@@H](*)O
- CMP [cytidine 5'-monophosphate(2−)]: CHEBI:60377; formula C9H12N3O8P, charge -2; SMILES Nc1ccn([C@@H]2O[C@H](COP(=O)([O-])[O-])[C@@H](O)[C@H]2O)c(=O)n1
- H(+) [hydron]: CHEBI:15378; formula H, charge 1; SMILES [H+]
Reaction SMILES (left to right): *C(=O)N[C@@H](CO[C@@H]1O[C@H](CO)[C@@H](O[C@@H]2O[C@H](CO)[C@H](O[C@@H]3O[C@H](CO)[C@H](O)[C@H](O[C@@H]4O[C@H](CO)[C@H](O)[C@H](O)[C@H]4O)[C@H]3NC(C)=O)[C@H](O[C@]3(C(=O)[O-])C[C@H](O)[C@@H](NC(C)=O)[C@]([H])([C@H](O)[C@H](O)CO)O3)[C@H]2O)[C@H](O)[C@H]1O)[C@@H](*)O.[H][C@@]1([C@H](O)[C@H](O)CO)O[C@](OP(=O)([O-])OC[C@H]2O[C@@H](N3C=CC(N)=NC3=O)[C@H](O)[C@@H]2O)(C(=O)[O-])C[C@H](O)[C@H]1NC(C)=O>>*C(=O)N[C@@H](CO[C@@H]1O[C@H](CO)[C@@H](O[C@@H]2O[C@H](CO)[C@H](O[C@@H]3O[C@H](CO)[C@H](O)[C@H](O[C@@H]4O[C@H](CO)[C@H](O)[C@H](O[C@]5(C(=O)[O-])C[C@H](O)[C@@H](NC(C)=O)[C@]([H])([C@H](O)[C@H](O)CO)O5)[C@H]4O)[C@H]3NC(C)=O)[C@H](O[C@]3(C(=O)[O-])C[C@H](O)[C@@H](NC(C)=O)[C@]([H])([C@H](O)[C@H](O)CO)O3)[C@H]2O)[C@H](O)[C@H]1O)[C@@H](*)O.NC1=NC(=O)N([C@@H]2O[C@H](COP(=O)([O-])[O-])[C@@H](O)[C@H]2O)C=C1.[H+]
Status: approved, chemically balanced.

Enzymes curated in Swiss-Prot (4 proteins, 2 organisms):
- Homo sapiens (Human): ST3GAL1, CMP-N-acetylneuraminate-beta-galactosamide-alpha-2,3-sialyltransferase 1 (Q11201; physiological direction left-to-right; experimental; PMID:8027041); ST3GAL2, CMP-N-acetylneuraminate-beta-galactosamide-alpha-2,3-sialyltransferase 2 (Q16842; physiological direction left-to-right; experimental; PMID:9266697)
- Pan troglodytes (Chimpanzee): ST3GAL2, CMP-N-acetylneuraminate-beta-galactosamide-alpha-2,3-sialyltransferase 2 (Q6KB58; physiological direction left-to-right; by similarity); ST3GAL1, CMP-N-acetylneuraminate-beta-galactosamide-alpha-2,3-sialyltransferase 1 (Q6KB59; physiological direction left-to-right; by similarity)

Literature: PMID:438198, PMID:8144500, PMID:8180204, PMID:8920913, PMID:12716912, PMID:8288606, PMID:9266697, PMID:4351506, PMID:8375377

These participants make up RHEA:48260: a ganglioside GM1 + CMP-N-acetyl-beta-neuraminate = a ganglioside GD1a + CMP + H(+)
General form of 1 reaction(s):
- a ganglioside GM1 (d18:1(4E)) + CMP-N-acetyl-beta-neuraminate = a ganglioside GD1a (d18:1(4E)) + CMP + H(+) (RHEA:18021)
